A compound

[Properties]
  Formula: C4H5OSR

[Reactions]
  (3R)-3-Hydroxybutanoyl-[acyl-carrier protein] <=> this compound + H2O (R04428, EC 2.3.1.85, 2.3.1.86)
  Butyryl-[acp] + NAD+ <=> this compound + NADH + H+ (R04429, EC 1.3.1.9, 2.3.1.-)
  Butyryl-[acp] + NADP+ <=> this compound + NADPH + H+ (R04430, EC 1.3.1.10, 1.3.1.104)

[Pathways]
  Fatty acid biosynthesis (map00061)
  Metabolic pathways (map01100)
  Fatty acid metabolism (map01212)

[Modules]
  Fatty acid biosynthesis, elongation (M00083)

[Classification]
  Lipids > FA  Fatty acyls > FA07 Fatty esters > FA0706 Fatty acyl ACPs

The compound described above: But-2-enoyl-[acyl-carrier protein]
KEGG compound C04246
Also called: (2E)-But-2-enoyl-[acp]; (2E)-Butenoyl-[acp]

[Comment]
  Generic compound in reaction hierarchy

[Cross-references]
  PubChem: 6911
